Suppressor Analyses Identify Threonine as a Modulator of ridA Mutant Phenotypes in Salmonella enterica
Suppressor Analyses Identify Threonine as a Modulator of ridA Mutant Phenotypes in Salmonella enterica . Melissa R. Christopherson, et al. PLoS One. 2012;7(8):e43082. PMC3416771, Figure 2

Aspartate is a precursor to lysine, methionine, threonine, and isoleucine, as depicted here. Aspartate 4-semialdehyde (ASA) is a branchpoint metabolite controlled by the activities of DapA, ThrA, and MetL.

Possible Homo sapiens genes, matched automatically to the figure's text: METTL2B, THRA
